D-myo-inositol-5-phosphate metabolism
Source: HumanCyc, through Pathway Commons. Organism: Homo sapiens.
These relations were computed from reaction records, so a cited paper may support only one of the underlying steps.

Network:
- 1-phosphatidyl-1D-myo-inositol 5-phosphate affects MTMR3 [PMID 11676921, 12646134].
- heparin affects PIP4K2A [PMID 2170402, 2538472, 9367159].
- calcium(2+) affects PLCB2 [PMID 1644792]; PLCD1 [PMID 9588182]; PLCG2 [PMID 12181444, 12359094].
- Each of MTMR14, MTMR3 catalyses a step that precedes the step catalysed by PIP4K2A [PMID 2538472, 9367159, 10224048, 11676921, 12118066, 12646134 and 12 more]; PIP4K2C [PMID 9367159, 10224048, 11676921, 12118066, 12646134, 14660569 and 11 more].
- PIP4K2A catalyses a step that precedes the step catalysed by PLCB1, PLCB2 [PMID 1333955, 1374290, 1376928, 1599430, 1644792, 1705565 and 30 more]; PLCB3 [PMID 164238, 1333955, 1374290, 1376928, 1599430, 1644792 and 50 more]; PLCB4, PLCG1 [PMID 164238, 1333955, 1644792, 2167438, 2538472, 2550068 and 42 more]; PLCD1 [PMID 164238, 1333955, 1644792, 2167438, 2538472, 2550068 and 39 more]; PLCD3, PLCE1, PLCH1, PLCH2, PLCZ1 [PMID 164238, 1333955, 1644792, 2167438, 2538472, 2550068 and 38 more]; PLCD4 [PMID 164238, 1644792, 2167438, 2538472, 7607669, 7612006 and 22 more]; PLCG2 [PMID 164238, 1333955, 1374290, 1374684, 1376928, 1381348 and 171 more].
- PIP4K2C catalyses a step that precedes the step catalysed by PLCB1, PLCB2 [PMID 1333955, 1374290, 1376928, 1599430, 1644792, 1705565 and 29 more]; PLCB3 [PMID 164238, 1333955, 1374290, 1376928, 1599430, 1644792 and 49 more]; PLCB4, PLCG1 [PMID 164238, 1333955, 1644792, 2167438, 2550068, 2841328 and 41 more]; PLCD1 [PMID 164238, 1333955, 1644792, 2167438, 2550068, 2841328 and 38 more]; PLCD3, PLCE1, PLCH1, PLCH2, PLCZ1 [PMID 164238, 1333955, 1644792, 2167438, 2550068, 2841328 and 37 more]; PLCD4 [PMID 164238, 1644792, 2167438, 7607669, 7612006, 7633416 and 20 more]; PLCG2 [PMID 164238, 1333955, 1374290, 1374684, 1376928, 1381348 and 170 more].
- 1-phosphatidyl-1D-myo-inositol 5-phosphate is consumed under control of PIP4K2A [PMID 2538472, 9367159]; PIP4K2C.
- 1-phosphatidyl-1D-myo-inositol 3,5-bisphosphate is consumed under control of MTMR14 [PMID 17008356]; MTMR3 [PMID 11676921].
- 1-phosphatidyl-1D-myo-inositol 4,5-bisphosphate is consumed under control of PIP4P1, PIP4P2 [PMID 16365287]; PLCB1 [PMID 11672421, 11752597, 15219998, 15343367, 17376402]; PLCB2 [PMID 1644792, 11672421, 11752597, 15219998, 15343367, 17376402]; PLCB3, PLCB4 [PMID 1644792, 2167438, 7607669, 7612006, 7633416, 7789993 and 21 more]; PLCD1 [PMID 1644792, 2167438, 7607669, 7612006, 7633416, 7789993 and 17 more]; PLCD3, PLCD4, PLCE1, PLCH1, PLCH2, PLCZ1 [PMID 1644792, 2167438, 7607669, 7612006, 7633416, 7789993 and 16 more]; PLCG1 [PMID 1644792, 2167438, 7486687, 7607669, 7612006, 7633416 and 27 more]; PLCG2 [PMID 1644792, 2167438, 7607669, 7612006, 7633416, 7789993 and 26 more].
- 1-phosphatidyl-1D-myo-inositol 5-phosphate is used to produce 1-phosphatidyl-1D-myo-inositol 4,5-bisphosphate.
- 1-phosphatidyl-1D-myo-inositol 3,5-bisphosphate is used to produce 1-phosphatidyl-1D-myo-inositol 5-phosphate.
- 1-phosphatidyl-1D-myo-inositol 4,5-bisphosphate is used to produce 1,2-diacyl-sn-glycerol, 1-phosphatidyl-1D-myo-inositol 5-phosphate; 1D-myo-inositol 1,4,5-trisphosphate(6-) [PMID 1644792, 2167438, 7607669, 7612006, 7633416, 7789993 and 17 more].
- MTMR14 controls production of 1-phosphatidyl-1D-myo-inositol 5-phosphate [PMID 17008356].
- MTMR3 controls production of 1-phosphatidyl-1D-myo-inositol 5-phosphate [PMID 11676921].
- PIP4K2A controls production of 1-phosphatidyl-1D-myo-inositol 4,5-bisphosphate [PMID 164238, 2538472, 7852364, 8841185, 8955136, 9367159].
- PIP4K2C controls production of 1-phosphatidyl-1D-myo-inositol 4,5-bisphosphate [PMID 164238, 7852364, 8841185, 8955136].
- Each of PIP4P1, PIP4P2 controls production of 1-phosphatidyl-1D-myo-inositol 5-phosphate [PMID 16365287].
- PLCB1 controls production of 1,2-diacyl-sn-glycerol [PMID 1333955, 1374290, 1376928, 1599430, 1644792, 1705565 and 20 more]; 1D-myo-inositol 1,4,5-trisphosphate(6-) [PMID 1333955, 1374290, 1376928, 1599430, 1644792, 1705565 and 25 more].
- PLCB2 controls production of 1,2-diacyl-sn-glycerol [PMID 1333955, 1374290, 1376928, 1599430, 1644792, 1705565 and 20 more]; 1D-myo-inositol 1,4,5-trisphosphate(6-) [PMID 1333955, 1374290, 1376928, 1599430, 1644792, 1705565 and 24 more].
- PLCB3 controls production of 1,2-diacyl-sn-glycerol [PMID 1333955, 1374290, 1376928, 1599430, 1644792, 1705565 and 20 more]; 1D-myo-inositol 1,4,5-trisphosphate(6-) [PMID 1333955, 1374290, 1376928, 1599430, 1644792, 1705565 and 40 more].
- Each of PLCB4, PLCG1 controls production of 1,2-diacyl-sn-glycerol [PMID 1333955, 1644792, 2550068, 2841328, 7890667, 8407970 and 12 more]; 1D-myo-inositol 1,4,5-trisphosphate(6-) [PMID 1333955, 1644792, 2167438, 2550068, 2841328, 7607669 and 32 more].
- PLCD1 controls production of 1,2-diacyl-sn-glycerol [PMID 1333955, 1644792, 2550068, 2841328, 7890667, 8407970 and 13 more]; 1D-myo-inositol 1,4,5-trisphosphate(6-) [PMID 1333955, 1644792, 2167438, 2550068, 2841328, 7607669 and 29 more].
- Each of PLCD3, PLCE1, PLCH1, PLCH2, PLCZ1 controls production of 1,2-diacyl-sn-glycerol [PMID 1333955, 1644792, 2550068, 2841328, 7890667, 8407970 and 12 more]; 1D-myo-inositol 1,4,5-trisphosphate(6-) [PMID 1333955, 1644792, 2167438, 2550068, 2841328, 7607669 and 28 more].
- PLCD4 controls production of 1,2-diacyl-sn-glycerol [PMID 15037625, 15140260]; 1D-myo-inositol 1,4,5-trisphosphate(6-) [PMID 1644792, 2167438, 7607669, 7612006, 7633416, 7789993 and 17 more].
- PLCG2 controls production of 1,2-diacyl-sn-glycerol [PMID 1333955, 1374290, 1376928, 1599430, 1644792, 1705565 and 21 more]; 1D-myo-inositol 1,4,5-trisphosphate(6-) [PMID 1333955, 1374290, 1376928, 1599430, 1644792, 1705565 and 41 more].

Genes (19): MTMR14, MTMR3, PIP4K2A, PIP4K2C, PIP4P1, PIP4P2, PLCB1, PLCB2, PLCB3, PLCB4, PLCD1, PLCD3, PLCD4, PLCE1, PLCG1, PLCG2, PLCH1, PLCH2, PLCZ1
Small molecules (7): 1,2-diacyl-sn-glycerol; 1-phosphatidyl-1D-myo-inositol 3,5-bisphosphate; 1-phosphatidyl-1D-myo-inositol 4,5-bisphosphate; 1-phosphatidyl-1D-myo-inositol 5-phosphate; 1D-myo-inositol 1,4,5-trisphosphate(6-); calcium(2+); heparin